Reaction: butanoyl-CoA [side 1] + H(+) [side 2] + ADP [side 2] + phosphate [side 2] = butanoyl-CoA [side 2] + ATP [side 2] + H2O [side 2]
Mass and charge balanced. Transport between compartments.
Compounds:
- butanoyl-CoA (MNXM1104300; chebi:57371), C25H38N7O17P3S, charge -4, SMILES CCCC(=O)SCCNC(=O)CCNC(=O)[C@H](O)C(C)(C)COP(=O)([O-])OP(=O)([O-])OC[C@H]1O[C@@H](N2C=NC3=C2N=CN=C3N)[C@H](O)[C@@H]1OP(=O)([O-])[O-]
- H(+) (MNXM1; mnx:PROTON), H, charge 1, SMILES [H+]
- ADP (MNXM40333; chebi:456216), C10H12N5O10P2, charge -3, SMILES NC1=NC=NC2=C1N=CN2[C@@H]1O[C@H](COP(=O)([O-])OP(=O)([O-])[O-])[C@@H](O)[C@H]1O
- phosphate (MNXM9; chebi:43474), HO4P, charge -2, SMILES [H]OP(=O)([O-])[O-]
- ATP (MNXM3; chebi:30616), C10H12N5O13P3, charge -4, SMILES NC1=NC=NC2=C1N=CN2[C@@H]1O[C@H](COP(=O)([O-])OP(=O)([O-])OP(=O)([O-])[O-])[C@@H](O)[C@H]1O
- H2O (WATER; mnx:WATER), H2O, charge 0, SMILES [H]O[H]

The same reaction in each source database:
- ModelSEED: H2O [inside] + ATP [inside] + Butyryl-CoA [inside] = ADP [inside] + Phosphate [inside] + H+ [outside] + Butyryl-CoA [outside]

Names: ATP phosphohydrolase (fatty-acyl-CoA-transporting); 3.6.3.47-RXN.ce.soyexp.BUTYRYL-COA_BUTYRYL-COA; fatty-acyl-CoA-transporting ATPase
EC numbers: 3.6.3.47 (Transferred entry: 7.6.2.4)
Source identifiers: ModelSEED rxn27593
MetaNetX MNXR178091
